minimal PKS acyl carrier protein (Act minimal PKS acyl carrier protein, DES30_1011423, UniProt A0A222VLV2)

Organism: Bacteria

Reactions catalysed:
	 3,5,7,9,11,13,15-Heptaoxo-hexadecanoyl-[acp] <=> 7,9,12-Octaketide intermediate 1 + 7,9,12-Octaketide intermediate 2 + 7,9,12-Octaketide intermediate 3
8 Malonyl-CoA + Acyl-carrier protein <=> 3,5,7,9,11,13,15-Heptaoxo-hexadecanoyl-[acp]  + 8 Carbon dioxide + 8 Coenzyme A
18-Carbamoyl-3,5,7,9,11,13,15,17-octaoxooctadecanoyl-[acp]  + NADPH + Hydrogen Ion <=> C-9 Reduced nonaketamide + NADP
8 Malonyl-CoA + Acyl-carrier protein <=> 3,5,7,9,11,13,15,17,19-Nonaoxo-eicosanoyl-[acp]  + 10 Carbon dioxide + 10 Coenzyme A

Transport:
8 Malonyl-CoA [Cytoplasm] => 	 3,5,7,9,11,13,15-Heptaoxo-hexadecanoyl-[acp] [Cytoplasm]; enzyme in Cytoplasm